GW833972A
Homo sapiens, Comparative Toxicogenomics Database, MeSH C533061

Interactions in context:
- GW833972A binds to and results in increased activity of CNR2 protein (PMID 27194477)

Effects on cell and tissue processes:
- [GW833972A binds to and results in increased activity of CNR2 protein] which results in increased desensitization of G protein-coupled receptor signaling pathway by arrestin, in CHO Cells (PMID 27194477)
